MNXR169956: reaction in the MetaNetX namespace

Reaction: UDP + hyodeoxycholoyl-24-O-(beta-D-glucuronate) = UDP-alpha-D-glucuronate + hyodeoxycholate
Mass and charge balanced.
Compounds:
- UDP (MNXM1102128; chebi:58223), C9H11N2O12P2, charge -3, SMILES O=C1C=CN([C@@H]2O[C@H](COP(=O)([O-])OP(=O)([O-])[O-])[C@@H](O)[C@H]2O)C(=O)N1
- hyodeoxycholoyl-24-O-(beta-D-glucuronate) (MNXM745099; chebi:136903), C30H47O10, charge -1, SMILES C[C@H](CCC(=O)O[C@@H]1O[C@H](C(=O)[O-])[C@@H](O)[C@H](O)[C@H]1O)[C@H]1CC[C@H]2[C@@H]3C[C@H](O)[C@@H]4C[C@H](O)CC[C@]4(C)[C@H]3CC[C@]12C
- UDP-alpha-D-glucuronate (MNXM1104890; chebi:58052), C15H19N2O18P2, charge -3, SMILES O=C1C=CN([C@@H]2O[C@H](COP(=O)([O-])OP(=O)([O-])O[C@H]3O[C@H](C(=O)[O-])[C@@H](O)[C@H](O)[C@H]3O)[C@@H](O)[C@H]2O)C(=O)N1
- hyodeoxycholate (MNXM1108052; chebi:58875), C24H39O4, charge -1, SMILES C[C@H](CCC(=O)[O-])[C@H]1CC[C@H]2[C@@H]3C[C@H](O)[C@@H]4C[C@H](O)CC[C@]4(C)[C@H]3CC[C@]12C

The same reaction in each source database:
- Rhea 52956: hyodeoxycholate + UDP-alpha-D-glucuronate = hyodeoxycholoyl-24-O-(beta-D-glucuronate) + UDP
